Organism: Mus musculus
Source: CORUM
Cell line: E13.5 mouse embryos
Purification: anti tag coimmunoprecipitation; pull down; two hybrid
Reference: PMID 15456783

Subunits (2):
- Dvl3 (dishevelled segment polarity protein 3): Segment polarity protein dishevelled homolog DVL-3
- Vangl1 (VANGL planar cell polarity 1): Vang-like protein 1

Complex: Vangl1-Dvl3 complex
Functions: plasma membrane
